Organism: Homo sapiens
Category: Drug Action

## Compounds and other labels in the diagram
Trimethaphan

Pathway: Trimethaphan Drug Metabolism Action Pathway (PW145205)